SMG1: pathway-derived functional interactions
Reactome functional interaction network. Organism: Homo sapiens.

- SMG1 is acted on by [expression control] TAF1.
- SMG1 is functionally linked, without direction, to [same complex, shared input] CASC3, EIF4A3, EIF4G1, ETF1, FAU, GSPT1, GSPT2, MAGOH, MAGOHB, NCBP1, NCBP2, PABPC1, RBM8A, RNPS1, RPL10, RPL10A, RPL11, RPL12, RPL13, RPL13A, RPL14, RPL15, RPL17, RPL18, RPL18A, RPL19, RPL21, RPL22, RPL23, RPL23A, RPL24, RPL26, RPL27, RPL27A, RPL28, RPL29, RPL3, RPL30, RPL31, RPL32, RPL34, RPL35, RPL35A, RPL36, RPL36A, RPL37, RPL37A, RPL38, RPL39, RPL4, RPL41, RPL5, RPL6, RPL7, RPL7A, RPL8, RPL9, RPLP0, RPLP1, RPLP2, RPS10, RPS11, RPS12, RPS13, RPS14, RPS15, RPS15A, RPS16, RPS17, RPS18, RPS19, RPS2, RPS20, RPS21, RPS23, RPS24, RPS25, RPS26, RPS27, RPS27A, RPS28, RPS29, RPS3, RPS3A, RPS4X, RPS4Y1, RPS5, RPS6, RPS7, RPS8, RPS9, RPSA, UBA52, UPF1, UPF2, UPF3A, UPF3B.
- SMG1 is functionally linked, without direction, to [same complex] SMG8, SMG9.
- SMG1 is functionally linked, without direction, to [shared input] DCP1A, PNRC2, PPP2CA, PPP2R1A, PPP2R2A, SMG5, SMG6, SMG7.